Reaction: 3 NADH (MNXM10) + 3 O2 (MNXM735438) + lanosterol (MNXM736942) = formate (MNXM39) + 4,4-dimethylcholesta-8,14,24-trienol (MNXM726168) + 3 NAD(+) (MNXM8) + 4 H2O (WATER)
Not balanced or not checked.

The same reaction in each source database:
- ModelSEED: 3 NADH + 3 O2 + 2 H+ + Lanosterol = 4 H2O + 3 NAD + Formate + 4,4-dimethylcholesta-8,14,24-trienol

Names: cytochrome P450 lanosterol 14-alpha-demethylase (NAD); LNS14DMx

Source identifiers: ModelSEED rxn13341
MetaNetX MNXR137438
